MNXR193488: reaction in the MetaNetX namespace

Reaction: UDP (MNXM1102128) + alpha-D-Galf-(1->4)-alpha-D-Gal-(1->3)-beta-D-ManNAc-(1->6)-beta-D-Galf-(1->3)-alpha-D-GlcNAc-PP-Und (MNXM1132696) + H(+) (MNXM1) = UDP-alpha-D-galactofuranose (MNXM1102185) + alpha-D-Gal-(1->3)-beta-D-ManNAc-(1->6)-beta-D-Galf-(1->3)-alpha-D-GlcNAc-PP-Und (MNXM1132517)
Mass and charge balanced.
EC numbers: 2.4.1

The same reaction in each source database:
- MetaCyc RXN-21878: UDP-alpha-D-galactofuranose + alpha-D-Gal-(1->3)-beta-D-ManNAc-(1->6)-beta-D-Galf-(1->3)-alpha-D-GlcNAc-PP-Und => UDP + alpha-D-Galf-(1->4)-alpha-D-Gal-(1->3)-beta-D-ManNAc-(1->6)-beta-D-Galf-(1->3)-alpha-D-GlcNAc-PP-Und + H+
